Curated chemical-gene interactions, Comparative Toxicogenomics Database
Organism: Homo sapiens

The compound results in decreased expression of protein:
- BCL2, BIRC2 (PMID 15547680)

The compound results in increased activity of protein:
- CASP3, CASP9 (PMID 15547680)

The compound results in increased expression of protein:
- BAX (PMID 15547680)

The compound results in increased cleavage of protein:
- PARP1 (PMID 15547680)

Compound: dideoxypetrosynol A (MeSH C499970)
